MNXR190680: Ap4A hydrolase

Reaction: P(1),P(4)-bis(5'-adenosyl) tetraphosphate + H2O = 2 H(+) + 2 ADP
Mass and charge balanced.
Compounds:
- P(1),P(4)-bis(5'-adenosyl) tetraphosphate (MNXM1103833; chebi:58141), C20H24N10O19P4, charge -4, SMILES NC1=NC=NC2=C1N=CN2[C@@H]1O[C@H](COP(=O)([O-])OP(=O)([O-])OP(=O)([O-])OP(=O)([O-])OC[C@H]2O[C@@H](N3C=NC4=C3N=CN=C4N)[C@H](O)[C@@H]2O)[C@@H](O)[C@H]1O
- H2O (WATER; mnx:WATER), H2O, charge 0, SMILES [H]O[H]
- H(+) (MNXM1; mnx:PROTON), H, charge 1, SMILES [H+]
- ADP (MNXM40333; chebi:456216), C10H12N5O10P2, charge -3, SMILES NC1=NC=NC2=C1N=CN2[C@@H]1O[C@H](COP(=O)([O-])OP(=O)([O-])[O-])[C@@H](O)[C@H]1O
EC numbers: 3.6.1.41 (bis(5'-nucleosyl)-tetraphosphatase (symmetrical))

The same reaction in each source database:
- BiGG AP4AH (Ap4A hydrolase): 2 ADP C10H12N5O10P2 + 2 H+ = P1,P4-Bis(5'-adenosyl) tetraphosphate + H2O H2O
- BiGG BTPS (Bis(5'-nucleosyl)-tetraphosphatase (symmetrical)): 2 ADP C10H12N5O10P2 + 2 H+ = H2O H2O + P1,P4-Bis(5'-adenosyl) tetraphosphate
- KEGG R00125 (P1,P4-bis(5'-adenosyl)-tetraphosphate nucleotidebisphosphohydrolase): P1,P4-Bis(5'-adenosyl)tetraphosphate + H2O <=> 2 ADP
- MetaCyc 3.6.1.41-RXN: H2O + P1,P4-bis(5'-adenosyl) tetraphosphate => 2 H+ + 2 ADP
- Rhea 24252: P(1),P(4)-bis(5'-adenosyl) tetraphosphate + H2O = 2 ADP + 2 H(+)
- ModelSEED rxn00095 (P1,P4-bis(5'-adenosyl)-tetraphosphate nucleotidebisphosphohydrolase; 1-P,4-P-bis(5'-nucleosyl)-tetraphosphate nucleosidebisphosphohydrolase; Ap4A hydrolase; Ap4A hydrolase, reversible; P1,P4-Bis(5'-nucleosyl)-tetraphosphate nucleotidebisphosphohydrolase; P1,P4-bis(5'-nucleosyl)-tetraphosphate nucleosidebisphosphohydrolase; R00125; adenosine tetraphosphate phosphodiesterase; bis(5'-adenosyl) tetraphosphatase; bis(5'-nucleosyl)-tetraphosphatase (symmetrical); diadenosine 5',5'''-P1,P4-tetraphosphatase; diadenosine polyphosphate hydrolase; diadenosine tetraphosphate hydrolase; diadenosinetetraphosphatase (symmetrical); dinucleosidetetraphosphatasee (symmetrical); symmetrical diadenosine tetraphosphate hydrolase): H2O + AppppA = 2 ADP
- ModelSEED rxn35438 (bis(5'-nucleosyl)-tetraphosphatase (symmetrical); 1-P,4-P-bis(5'-nucleosyl)-tetraphosphate nucleosidebisphosphohydrolase; Ap4A hydrolase; Ap4A hydrolase, reversible; P1,P4-Bis(5'-nucleosyl)-tetraphosphate nucleotidebisphosphohydrolase; P1,P4-bis(5'-adenosyl)-tetraphosphate nucleotidebisphosphohydrolase; P1,P4-bis(5'-nucleosyl)-tetraphosphate nucleosidebisphosphohydrolase; R_BTPS; adenosine tetraphosphate phosphodiesterase; bis(5'-adenosyl) tetraphosphatase; diadenosine 5',5'''-P1,P4-tetraphosphatase; diadenosine polyphosphate hydrolase; diadenosine tetraphosphate hydrolase; diadenosinetetraphosphatase (symmetrical); dinucleosidetetraphosphatasee (symmetrical); symmetrical diadenosine tetraphosphate hydrolase): H2O + AppppA = 2 ADP
- VMH AP4AH: Water + P(1),P(4)-bis(5-adenosyl) tetraphosphate(4-) => 2 h + 2 ADP
